Straboviridae homing endonuclease
KEGG ortholog K27713

[Functional classification]
* KEGG Orthology (KO) > Not Included in Pathway or Brite > Unclassified: genetic information processing > Viral proteins
